Organism: Homo sapiens
Source: CORUM
Cell line: Sf9 cells
Purification: coimmunoprecipitation
Reference: PMID 25733868

Subunits (3):
- GNAS (GNAS complex locus): Guanine nucleotide-binding protein G(s) subunit alpha isoforms short
- GNG13 (G protein subunit gamma 13): Guanine nucleotide-binding protein G(I)/G(S)/G(O) subunit gamma-13
- GNB3 (G protein subunit beta 3): Guanine nucleotide-binding protein G(I)/G(S)/G(T) subunit beta-3

Complex: Heterotrimeric G protein complex (GNAS-L, GNB3, GNG13)
GNAS is alternatively spliced, the variant in this complex is GNAS-L.
Synonyms: GNAS-L-GNB3-GNG13 complex; G protein alpha-beta-gamma trimer; G-protein alpha(s)-L-beta3-gamma13 complex
Functions: heterotrimeric G-protein complex; signal transduction; regulation of G protein-coupled receptor signaling pathway
